# roundabout, axon guidance receptor 4
KEGG ortholog K06784
Symbol: ROBO4

## Pathways
- IgSF CAM signaling (map04517)

## Diseases
- Aortic valve disease (H00554)

## Functional classification
- KEGG Orthology (KO) > Brite Hierarchies > Protein families: signaling and cellular processes > Cell adhesion molecules
- Cell adhesion molecules > Immunoglobulin superfamily > ROBO family

## Genes in model organisms
- Homo sapiens (human): ROBO4
- Mus musculus (house mouse): Robo4
- Rattus norvegicus (rat): Robo4
- Danio rerio (zebrafish): robo4

## References
- Huminiecki L et al. Magic roundabout is a new member of the roundabout receptor family that is endothelial specific and expressed at sites of active angiogenesis. Genomics 79:547-52 (2002) doi:10.1006/geno.2002.6745
- Hohenester E. Structural insight into Slit-Robo signalling. Biochem Soc Trans 36:251-6 (2008) doi:10.1042/BST0360251
